# Fasinumab (USAN/INN)
KEGG drug D10337
Also called: Fasinumab (genetical recombination) (JAN)

Properties
- Formula: C6406H9896N1700O2026S46
- Exact mass: 144527.0746
- Mol weight: 144616.37
- Type: Peptide Monoclonal antibody
- Sequence: (Heavy chain) QVQLVQSGAE VKKPGASVKV SCKVSGFTLT ELSIHWVRQA PGKGLEWMGG FDPEDGETIY AQKFQGRVTM TEDTSTDTAY MELTSLRSED TAVYYCSTI GVVTNFDNWG QGTLVTVSSA STKGPSVFPL APCSRSTSES TAALGCLVKD YFPEPVTVSW NSGALTSGVH TFPAVLQSSG LYSLSSVVTV PSSSLGTKTY TCNVDHKPSN TKVDKRVESK YGPPCPPCPA PEFLGGPSVF LFPPKPKDTL MISRTPEVTC VVVDVSQEDP EVQFNWYVDG VEVHNAKTKP REEQFNSTYR VVSVLTVLHQ DWLNGKEYKC KVSNKGLPSS IEKTISKAKG QPREPQVYTL PPSQEEMTKN QVSLTCLVKG FYPSDIAVEW ESNGQPENNY KTTPPVLDSD GSFFLYSRLT VDKSRWQEGN VFSCSVMHEA LHNHYTQKSL SLSLGK (Light chain) DIQMTQSPSS LSASAGDRVT ITCRASQAIR NDLGWYQQKP GKAPKRLIYA AFNLQSGVPS RFSGSGSGTE FTLTISSLQP EDLASYYCQQ YNRYPWTFGQ GTKVEIKRTV AAPSVFIFPP SDEQLKSGTA SVVCLLNNFY PREAKVQWKV DNALQSGNSQ ESVTEQDSKD STYSLSSTLT LSKADYEKHK VYACEVTHQG LSSPVTKSFN RGEC (Disulfide bridge: H22-H96, H133-L214, H146-H202, H225-H'225, H228-H'228, H260-H320, H366-H424, H'22-H'96, H'133-L'214, H'146-H'202, H'260-H'320, H'366-H'424, L23-L88, L134-L194, L'23-L'88, L'134-L'194)

Efficacy
- Pain relief

Comment
- Treatment of pain

Cross-references
- CAS: 1190239-42-9
- PubChem: 172232431
